Mll3: innate immunity interactions
Curated in InnateDB. Organism: Mus musculus.

Complex of 291 interactors (physical association; G3bp1 rna, Mug1 rna, Sepsecs rna, Kif24 rna, Rtn3 rna, Tmem210 rna, Bpifb5 rna, Bcas1 rna, Mamld1 rna, 4933411K16Rik rna, Mfge8 rna, Tead3 rna, Cope rna, P4htm rna, Dnttip1 rna, Rab11fip2 rna, Dnajc10 rna, Src rna, Fbxo28 rna, Fstl4 rna, Mrpl15 rna, Zc3h10 rna, Mob3b rna, Mt4 rna, Bdkrb1 rna, Hmox1 rna, 6030452D12Rik rna, Ubr3 rna, Ikbke rna, Ctnna1 rna, Dcaf7 rna, Kndc1 rna, Camk1g rna, Dcaf5 rna, Hira rna, Ranbp2 rna, Kpnb1 rna, Mink1 rna, BC025446 rna, 1700019G17Rik rna, Ddx17 rna, Taar9 rna, Pgf rna, Mapk8ip2 rna, Rps2 rna, Slc25a4 rna, Chid1 rna, Slc25a1 rna, Pycrl rna, Tmprss3 rna, Gm6460 rna, Draxin rna, Tnxb rna, Fus rna, Rangap1 rna, Stk17b rna, Gtpbp6 rna, Fgfr4 rna, Miox rna, 2310061C15Rik rna, Tnrc6c rna, Nlrc5 rna, Epn1 rna, Dlst rna, Neu1 rna, Asb13 rna, Rere rna, Luc7l2 rna, Srsf1 rna, Ccnc rna, Ebf4 rna, Chd4 rna, Mknk2 rna, Hadh rna, Scarf2 rna, 2310036O22Rik rna, Acsf2 rna, Cxcr4 rna, Ddi2 rna, Mtch2 rna, Zfp692 rna, Ifngr2 rna, March6 rna, Rundc3a rna, Snhg3 rna, Kpna2 rna, Sox15 rna, BC005537 rna, Hdac10 rna, Pcsk7 rna, Npm3 rna, Pfkl rna, Gabarap rna, Serpina10 rna, Ddx51 rna, Sdk2 rna, Csnk1g2 rna, Pi4ka rna, Rnf115 rna, Sumo3 rna, Gnpat rna, Masp2 rna, Tbrg4 rna, Vamp2 rna, Sdf2l1 rna, Alg9 rna, Cth rna, Parvg rna, Tssk5 rna, Sh3rf1 rna, Zranb2 rna, Sec24c rna, Recql5 rna, Psmd6 rna, Parl rna, Rsl24d1 rna, Rnf5 rna, Mdn1 rna, Rab4b rna, Rexo1 rna, Thumpd3 rna, Atp13a2 rna, Pou2af1 rna, Timm23 rna, Chd3 rna, Tmbim6 rna, Ifrd2 rna, Srsf5 rna, Gnas rna, Smg5 rna, Hnrnpab rna, Mal rna, Pex19 rna, Srpr rna, Rnf4 rna, Olfr1163 rna, Traf2 rna, Bap1 rna, Aspa rna, Shisa5 rna, Acaca rna, Ddx50 rna, Olfr684 rna, Rbx1 rna, Coq6 rna, Dtnb rna, Eif4g1 rna, Morc2a rna, Opn5 rna, Anapc2 rna, Lrrc33 rna, Rabggtb rna, Pdia6 rna, Tcf3 rna, Glt8d1 rna, Wdr61 rna, Inhbb rna, Adnp2 rna, Ilf3 rna, Ubp1 rna, Ranbp3 rna, R3hdm1 rna, Mcm7 rna, Xrn2 rna, Hiat1 rna, Mcm4 rna, Pa2g4 rna, P2rx4 rna, Dand5 rna, Slc29a1 rna, Elovl1 rna, Ccna2 rna, Rbm38 rna, Dtymk rna, Appbp2 rna, ORF61 rna, Mef2d rna, Mkrn1 rna, Tkt rna, Ddx49 rna, Dgkz rna, Amy1 rna, Nat10 rna, Ankzf1 rna, Cabin1 rna, Ptp4a2 rna, Lactb2 rna, Pml rna, Imp3 rna, Polr2d rna, Bst2 rna, Emd rna, 2010204K13Rik rna, D4Wsu53e rna, Lrrc71 rna, Rcl1 rna, Arhgap23 rna, Ahcy rna, Bhlhe40 rna, Cyb5r1 rna, Bag3 rna, Ivns1abp rna, Lphn1 rna, Ak2 rna, Spcs3 rna, Tug1 rna, Nedd8 rna, B4galt1 rna, Pitpnm2 rna, 2410001C21Rik rna, Actc1 rna, Rasal1 rna, Rnf123 rna, TDPOZ1 rna, 1300001I01Rik rna, Xrcc6bp1 rna, Rer1 rna, Cyb5b rna, Pcnp rna, Stmn1 rna, Nup62 rna, Gna11 rna, Ncapd2 rna, Dpp7 rna, Vipas39 rna, Arfgap1 rna, Cd72 rna, Mll2 rna, Klhdc2 rna, Mll3 rna, Rmnd1 rna, 2810008D09Rik rna, Wdr77 rna, Slc35c2 rna, Tlk2 rna, Pdcd6 rna, Irf3 rna, Rgl2 rna, Rrnad1 rna, Clk1 rna, BC005624 rna, Zcchc17 rna, Fermt3 rna, Dync1li1 rna, Ing4 rna, Ace rna, Mettl22 rna, Tef rna, Dnaja3 rna, Pafah1b3 rna, Pdcd11 rna, Atp2a1 rna, Sall1 rna, Ctsa rna, Atg4d rna, Rbm6 rna, Slc25a12 rna, Psmb7 rna, Dctn2 rna, Ino80 rna, Chtop rna, Fbxl3 rna, Bmi1 rna, Csnk1d rna, Arl1 rna, Clcn4-2 rna, Tuba3a rna, Oxct1 rna, Trim25 rna, Tbc1d23 rna, Pnp rna, Mbtd1 rna, Trim11 rna, Akt3 rna, Kif1c rna, Prpsap1 rna, Smap2 rna, Larp1 rna, Olfr456 rna, Supt4h1 rna, Spata2 rna, Uhrf1bp1l rna, Sae1 rna). rna immunoprecipitation, B cell, spleen, PMID 23553835